MNXR196045: reaction in the MetaNetX namespace

Reaction: malonyl-CoA (MNXM1106093) + pelargonidin 3-O-(6-O-malonyl-beta-D-glucoside) (MNXM1368885) + H(+) (MNXM1) = Pelargonidin 3-O-3'',6''-O-dimalonylglucoside (MNXM1366623) + CoA (MNXM727276)
Mass and charge balanced.
EC numbers: 2.3.1.-

The same reaction in each source database:
- KEGG R07884: Pelargonidin 3-O-(6-O-malonyl-beta-D-glucoside) + Malonyl-CoA <=> Pelargonidin 3-O-3'',6''-O-dimalonylglucoside + CoA
